Organism: Mus musculus

Receptors in cell-cell communication lists:
1. Notch1 (Neurogenic locus notch homolog protein 1): listed by OmniPath ligrecextra; PMID 11511084

Ligand: A0A0R4J0H3